Organism: Escherichia coli K-12 MG1655
EC: 3.1.1.5
Location: Cell inner membrane; Peripheral membrane protein
General function: Lipid transport and metabolism
Specific function: 2-lysophosphatidylcholine + H(2)O = glycerophosphocholine + a carboxylate

Reactions:
1-Acyl-sn-glycero-3-phosphocholine + Water <=> Glycerophosphocholine + Carboxylate

Metabolites:
2-Acyl-sn-glycero-3-phosphoethanolamine (N-C12:0); 2-Acyl-sn-glycero-3-phosphoethanolamine (N-C14:0); 2-Acyl-sn-glycero-3-phosphoethanolamine (N-C14:1); 2-Acyl-sn-glycero-3-phosphoethanolamine (N-C16:0); 2-Acyl-sn-glycero-3-phosphoethanolamine (N-C16:1); 2-Acyl-sn-glycero-3-phosphoethanolamine (N-C18:0); 2-Acyl-sn-glycero-3-phosphoethanolamine (N-C18:1); 2-Acyl-sn-glycero-3-phosphoglycerol (n-C12:0); 2-Acyl-sn-glycero-3-phosphoglycerol (N-C14:0); 2-Acyl-sn-glycero-3-phosphoglycerol (N-C14:1); 2-Acyl-sn-glycero-3-phosphoglycerol (N-C16:0); 2-Acyl-sn-glycero-3-phosphoglycerol (N-C16:1); 2-Acyl-sn-glycero-3-phosphoglycerol (N-C18:0); 2-Acyl-sn-glycero-3-phosphoglycerol (N-C18:1); 2-Acylglycerophosphocholine; 2-dodecanoyl-sn-glycerol 3-phosphate; 2-hexadec-9-enoyl-sn-glycerol 3-phosphate; 2-hexadecanoyl-sn-glycerol 3-phosphate; 2-octadec-11-enoyl-sn-glycerol 3-phosphate; 2-octadecanoyl-sn-glycerol 3-phosphate; 2-tetradec-7-enoyl-sn-glycerol 3-phosphate; 2-tetradecanoyl-sn-glycerol 3-phosphate; Acyl phosphatidylglycerol (N-C14:1); Acyl phosphatidylglycerol (N-C16:1); Acyl phosphatidylglycerol (N-C18:1); Dodecanoate (N-C12:0); Glycerol 3-phosphate; Glycerophosphocholine; Glycerophosphoglycerol; Glycerylphosphorylethanolamine; Hydrogen ion; Octadecanoate (N-C18:0); Octadecenoate (N-C18:1); Palmitic acid; PG(10:0(3-OH)/10:0(3-OH)); PG(10:0(3-OH)/10:0); PG(10:0(3-OH)/12:0(3-OH)); PG(10:0(3-OH)/12:0); PG(10:0(3-OH)/14:0(3-OH)); PG(10:0(3-OH)/14:0); PG(10:0(3-OH)/15:0); PG(10:0(3-OH)/15:0cyclo); PG(10:0(3-OH)/16:0); PG(10:0(3-OH)/16:1(9Z)); PG(10:0(3-OH)/17:0cycw7c); PG(10:0(3-OH)/18:1(9Z)); PG(10:0(3-OH)/19:0cycv8c); PG(10:0(3-OH)/19:iso); PG(10:0/10:0(3-OH)); PG(10:0/12:0(3-OH)); PG(10:0/14:0(3-OH)); PG(10:0/19:iso); PG(12:0(3-OH)/10:0(3-OH)); PG(12:0(3-OH)/10:0); PG(12:0(3-OH)/12:0(3-OH)); PG(12:0(3-OH)/12:0); PG(12:0(3-OH)/14:0(3-OH)); PG(12:0(3-OH)/14:0); PG(12:0(3-OH)/15:0); PG(12:0(3-OH)/15:0cyclo); PG(12:0(3-OH)/16:0); PG(12:0(3-OH)/16:1(9Z)); PG(12:0(3-OH)/17:0cycw7c); PG(12:0(3-OH)/18:1(9Z)); PG(12:0(3-OH)/19:0cycv8c); PG(12:0(3-OH)/19:iso); PG(12:0/10:0(3-OH)); PG(12:0/12:0(3-OH)); PG(12:0/12:0); PG(12:0/14:0(3-OH)); PG(12:0/19:iso); PG(14:0(3-OH)/10:0(3-OH)); PG(14:0(3-OH)/10:0); PG(14:0(3-OH)/12:0(3-OH)); PG(14:0(3-OH)/12:0); PG(14:0(3-OH)/14:0(3-OH)); PG(14:0(3-OH)/14:0); PG(14:0(3-OH)/15:0); PG(14:0(3-OH)/15:0cyclo); PG(14:0(3-OH)/16:0); PG(14:0(3-OH)/16:1(9Z)); PG(14:0(3-OH)/17:0cycw7c); PG(14:0(3-OH)/18:1(9Z)); PG(14:0(3-OH)/19:0cycv8c); PG(14:0(3-OH)/19:iso); PG(14:0/10:0(3-OH)); PG(14:0/12:0(3-OH)); PG(14:0/14:0(3-OH)); PG(14:0/14:0); PG(14:0/19:iso); PG(14:1(7Z)/14:1(7Z)); PG(15:0/10:0(3-OH)); PG(15:0/12:0(3-OH)); PG(15:0/14:0(3-OH)); PG(15:0/19:iso); PG(15:0cyclo/10:0(3-OH)); PG(15:0cyclo/12:0(3-OH)); PG(15:0cyclo/14:0(3-OH)); PG(15:0cyclo/19:iso); PG(16:0/10:0(3-OH)); PG(16:0/12:0(3-OH)); PG(16:0/14:0(3-OH)); PG(16:0/16:0); PG(16:0/19:iso); PG(16:1(9Z)/10:0(3-OH)); PG(16:1(9Z)/12:0(3-OH)); PG(16:1(9Z)/14:0(3-OH)); PG(16:1(9Z)/16:1(9Z)); PG(16:1(9Z)/19:iso); PG(17:0cycw7c/10:0(3-OH)); PG(17:0cycw7c/12:0(3-OH)); PG(17:0cycw7c/14:0(3-OH)); PG(17:0cycw7c/19:iso); PG(18:0/18:0); PG(18:1(11Z)/18:1(11Z)); PG(18:1(9Z)/10:0(3-OH)); PG(18:1(9Z)/12:0(3-OH)); PG(18:1(9Z)/14:0(3-OH)); PG(18:1(9Z)/19:iso); PG(19:0cycv8c/10:0(3-OH)); PG(19:0cycv8c/12:0(3-OH)); PG(19:0cycv8c/14:0(3-OH)); PG(19:0cycv8c/19:iso); PG(19:iso/10:0(3-OH)); PG(19:iso/10:0); PG(19:iso/12:0(3-OH)); PG(19:iso/12:0); PG(19:iso/14:0(3-OH)); PG(19:iso/14:0); PG(19:iso/15:0); PG(19:iso/15:0cyclo); PG(19:iso/16:0); PG(19:iso/16:1(9Z)); PG(19:iso/17:0cycw7c); PG(19:iso/18:1(9Z)); PG(19:iso/19:0cycv8c); PG(19:iso/19:iso); tetradecanoate (n-C14:0); Tetradecenoate (N-C14:1); Water

References:
PMID 9278503, PMID 1379743, PMID 16738553, PMID 3908445, PMID 16397293

Protein: Lysophospholipase L2 (pldB, b3825, UniProt P07000); also called Lecithinase B